Curated chemical-gene interactions, Comparative Toxicogenomics Database
Organism: Mus musculus

The compound results in decreased expression of mRNA:
- Cst12, Cst8, Dkkl1, Fam3b, Fam3d, Mucl1, Themis3 (PMID 38291899)

The compound results in increased expression of mRNA:
- Akr1b7, Crisp1, Defb43, Ly6f, Ptgs2, Serpina1f (PMID 38291899)

The compound results in decreased expression of protein:
- Fam3d (PMID 38291899)

Interactions in context:
- the compound inhibits the reaction [Carbon Tetrachloride results in increased expression of ACTA2 protein] (PMID 20371262)
- the compound promotes the reaction [Carbon Tetrachloride results in increased expression of MMP9 protein] (PMID 20371262)
- the compound inhibits the reaction [Carbon Tetrachloride results in increased expression of TGFB1 protein] (PMID 20371262)
- the compound inhibits the reaction [Carbon Tetrachloride results in increased expression of TNF protein] (PMID 20371262)

Effects on cell and tissue processes:
- the compound results in decreased cellular response to blue light, in Photoreceptor Cells, Vertebrate, Cell Line (PMID 24690313)
- [the compound results in decreased cellular response to blue light] which results in decreased positive regulation of cell death, in Photoreceptor Cells, Vertebrate, Cell Line (PMID 24690313)
- [the compound results in decreased cellular response to blue light] which results in decreased positive regulation of reactive oxygen species biosynthetic process, in Photoreceptor Cells, Vertebrate, Cell Line (PMID 24690313)
- [the compound results in decreased cellular response to blue light] which results in increased positive regulation of cell population proliferation, in Photoreceptor Cells, Vertebrate, Cell Line (PMID 24690313)
- the compound inhibits the reaction [Polystyrenes results in increased positive regulation of adipose tissue development], in Adipose Tissue, White (PMID 38291899)

Compound: delphinidin (MeSH C017185)
